Subunit: SRGAP2
Organism: Homo sapiens

Complexes listed under this subunit:
SRGAP2 x2 [PDB; PDB:4rug, PDB:4rtt, PDB:5i7d]